Cellular and Molecular Events Leading to Paraquat-Induced Apoptosis: Mechanistic Insights into Parkinson’s Disease Pathophysiology
Cellular and Molecular Events Leading to Paraquat-Induced Apoptosis: Mechanistic Insights into Parkinson’s Disease Pathophysiology. Wesley Zhi Chung See, et al. Mol Neurobiol. 2022;59(6):3353-3369. PMC9148284, F1

The major molecular targets of paraquat that lead to cellular damage and apoptosis. (1) Paraquat crosses the blood–brain barrier via LAAT. (2) It then enters neuronal cells via transporters such as dopamine transporter DAT, OCT2, and OCT3. (3) Upon entry to the cells, paraquat undergoes a process of redox cycling, a process of alternate reduction and reoxidation. Paraquat is reduced by enzymes present in the mitochondria to form a monocation free radical, PQ•+. PQ•+ is then rapidly reoxidized in the presence of oxygen to generate O2•− and regenerates its parent compound PQ2+. If there is sufficient NADPH as an electron donor and O2 as an electron acceptor, paraquat will repeatedly undergo the reduction–oxidation cycle, generating O2•−. This results in the initiation of a reaction cascade leading to ROS generation, such as H2O2 and OH−, in addition to RNS such as ONOO−. (4) The generation of ROS and RNS are counterbalanced by the activation of the Nrf2-Keap1-ARE signaling pathway to activate endogenous antioxidant enzyme genes, such as HO-1 and NQO1. (5) Paraquat increase α-synuclein modifications, misfolding, and fibrillation rate resulting in aggregation to form Lewy bodies which are toxic to the cell. (6) Paraquat can also induce ER stress by activating the UPR signal proteins, such as PERK, ATF6, and IRE1, consequently leading to the upregulation of the pro-apoptotic transcription factor, CHOP. (7) Ultimately, the activation of various pathological cellular processes, such as oxidative and nitrosative stress, ER stress, and mitochondrial dysfunction, results in the apoptotic pathway activation, leading to the cell death of dopaminergic neurons. ARE antioxidant response element, ATF6 activating transcription factor 6, BiP binding immunoglobulin protein, CHOP C/EBP-homologous protein, DAT dopamine transporter, ER endoplasmic reticulum, GPx glutathione peroxidase, GRP78 glucose regulatory protein 78, GRP94 glucose regulatory protein 94, GSH glutathione, GSSG glutathione disulfide, H2O water, H2O2 hydrogen peroxide, HO-1 heme oxygenase-1, HtrA2 HtrA serine peptidase 2, IAPs inhibitor of apoptosis proteins, IRE1 inositol-requiring transmembrane kinase/endoribonuclease 1, Keap1 Kelch-like ECH-associated protein 1, LAAT l-neutral amino acid, NO nitric oxide, NQO1 NAD(P)H dehydrogenase (quinone) 1, Nrf2 nuclear factor erythroid 2-related factor 2, O2 oxygen, O2•− superoxide anion, OCT2 organic cation transporter 2, OCT3 organic cation transporter 3, ONOO− peroxynitrite, PARP-1 poly (ADP-ribose) polymerase-1, PERK protein kinase RNA-like endoplasmic reticulum kinase, PQ paraquat, PQ•+ paraquat monocation free radical, PQ2+ paraquat dication, ROS reactive oxygen species, Smac/DIABLO second mitochondria-derived activator of caspase/direct inhibitor of apoptosis-binding protein, SOD superoxide dismutase, Ub ubiquitin, UPR unfolded protein response

Automatic matches of the figure's words to Homo sapiens gene names (unchecked): EIF2A, BAX, HTRA2, KEAP1
Automatic matches of the figure's words to Mus musculus gene names (unchecked): Eif2a, Bax, Htra2, H20, Keap1
